Hmga2: innate immunity interactions
Curated in InnateDB. Organism: Mus musculus.

- Sox2 interacts with Hmga2 (physical association; Hmga2 dna). chromatin immunoprecipitation assay, squamous epithelial cell, squamous cell carcinoma cell, PMID 24909994
- Tal1 interacts with Hmga2 (physical association; Hmga2 dna). chromatin immunoprecipitation assay, hematopoietic progenitor cell, hematopoietic cell line, PMID 19346495